The Synthetic Sulfonamide NH Compound Ion Transporter (SSNH-IT) Family (TC 2.B.85)
============================================================

Transporter Classification Database family. Class 2: Electrochemical Potential-driven Transporters; subclass 2.B: Nonribosomally synthesized porters.

The Synthetic Sulfonamide NH-containing Compound Ion Transporter (SSNH-IT) Family

Shinde and Talukdar 2018 synthesized HCl cotransporters containing an acidic sulfonamide NH group (compounds 30a–30g shown in the figure below. A variety of assays including pH dissipation assays using HPTS encapsulated within vesicles were used to elucidate the transport mechanism facilitated by these systems (Davis et al. 2020). These compounds function by transporting chloride across a lipid bilayer and then decomplex and deprotonate, allowing the anionic form of the deprotonated sulfonamide to diffuse back across the membrane to bind another equivalent of HCl. The anion transport activity of the series was found to be 30d > 30b > 30e > 30f > 30c > 30a > 30g (see below).

Anion transporters 30a–g containing an acidic sulfonamide group.

Roy et al. 2017 studied related compounds. The sulfonamide-based pH switchable transporters 18 show an inversion of selectivity with pH. The transporters with pKa values in the range of 6.8–7.39 exist in their anionic form at pH 7. Based on the crystal structures of 18c and 18e, an intramolecular NH⋯O bond is proposed between two sulfonamide groups. Compounds 18a–e at pH 7.0 show chloride transport with EC50 values of 40, 43, 14, 211 and 10 μM, respectively. The highest transport rate was observed for 18e with the CF3 substituent. The compound showed ion selectivity with the trend Cl > F ≈ Br ≈ I for anions, and K+ > Rb+ ≈ Cs+ > Na+ > Li+ for cations. At a pH of 7 and below, compound 18e is selective for anions. The selectivity switches towards cations at pH 8 (Fig. 19).

Enhanced cation selectivity of sulfonamide transporters 18a–e due to deprotonation of sulfonamide.

As noted above, Shinde and Talukdar 2019 have reported the sulfonamide-based chloride receptor 19 (see figure below) The sulfonamide-NH receptors 19 can be deprotonated under physiological conditions as their pKa ranges from 7.28 to 7.44. The molecule 19b with a CH3 substitutent on the aromatic ring has an EC50 value of 2.33 μM and operates via a H+/Cl symport mechanism. The ability of the transporters to accomplish intracellular acidification has been applied to cancer therapy.

Sulfonamide receptor 19 undergoes deprotonation to show H+/Cl co-transport.